Pathway figure: Proteins involved in the BCR signaling pathways
Paper: Global Phosphoproteomic Profiling Reveals Distinct Signatures in B-Cell Non-Hodgkin Lymphomas. Delphine Rolland, et al. Am J Pathol. 2014 May;184(5):1331-1342. PMC4005972, F4
Automatic matches of the figure's words to Homo sapiens gene names (unchecked): FYN, RHOA, PAG1, CSK, PLCG2, LYN, BIK, BAD, RAC1, GRP, BCL10, MTOR, MALT1, CDK6, CDK4, SRF

Caption: Schematic representation of proteins involved in the BCR signaling pathways. A simplified network of proteins involved in the BCR signaling pathway. Several of the proteins (BTK, B-cell linker protein, PAG1, SYK, CD19, CD22, LCK, LYN, PLCγ, and caspase recruitment domain-containing protein 11) have been identified with p-Tyr either only in BL and FL cell lines or with a higher spectral count in BL and FL cell lines compared with MCL cell lines. The p-Tyr proteins are displayed with a small P symbol in a red circle. The design of this figure was aided by materials from ScienceSlides (VisiScience Inc, Chapel Hill, NC).
